Probable molecular mechanistic pathway of ruthenium baicalein complex
Construing the Biochemical and Molecular Mechanism Underlying the In Vivo and In Vitro Chemotherapeutic Efficacy of Ruthenium-Baicalein Complex in Colon Cancer. Yixuan Wang, et al. Int J Biol Sci. 2019;15(5):1052-1071. PMC6535785, F7

Text mining of the figure suggests these Homo sapiens genes: PCNA, MTOR, BAX, CASP3
